EC 2.4.2.26: protein xylosyltransferase (BRENDA) (part 2 of 3)
Reaction: UDP-alpha-D-xylose + [protein]-L-serine = UDP + [protein]-3-O-(beta-D-xylosyl)-L-serine

Weilke, C.; Brinkmann, T.; Kleesiek, K. Determination of xylosyltransferase activity in serum with recombinant human bikunin aceptor (1997), Clin. Chem., 43, 45-51.
Organisms: Gallus gallus
Substrates and products: UDP-alpha-D-xylose + [Smith-degraded chondroitin sulfate proteoglycan]-L-serine -> UDP + [Smith-degraded chondroitin sulfate proteoglycan]-3-O-(beta-D-xylosyl)-L-serine; UDP-D-xylose + bikunin -> UDP + ?; UDP-D-xylose + silk fibroin -> UDP + ?; UDP-D-xylose + Smith-degraded chondroitin sulfate proteoglycan -> UDP + ?
KM: 0.0009 mM for bikunin; 0.155 mM for [Smith-degraded chondroitin sulfate proteoglycan]-L-serine; 0.545 mM for silk fibroin
Source tissue: cartilage (embryonic); embryo (cartilage)
Names used: UDP-alpha-D-xyloase:proteoglycan core protein beta-D-xylosyltransferase

Roden, L.; K๖rner, T.; Olson, C.; Schwartz, N.B. Mechanisms of chain initiation in the biosynthesis of connective tissue polysaccharides (1985), Fed. Proc., 44, 373-380.
Organisms: Gallus gallus
Substrates and products: UDP-D-xylose + Gln-Ser-Gly -> UDP + Gln-(O-D-xylosyl)-Ser-Gly; UDP-D-xylose + Gly-Ser-Gly -> UDP + Gly-(O-D-xylosyl)Ser-Gly; UDP-D-xylose + Gly-Ser-Gly-Ser-Gly-Ser-Gly-Ser-Gly-Ser -> UDP + ?; UDP-D-xylose + Gly-Thr-Gly -> UDP + Gly-(O-D-xylosyl)-Thr-Gly; UDP-D-xylose + HF-degraded chondroitin sulfate proteoglycan -> UDP + ?; UDP-D-xylose + Ser-Gly-Gly -> UDP + O-D-xylosyl-Ser-Gly-Gly; UDP-D-xylose + Smith-degraded chondroitin sulfate proteoglycan -> UDP + ?
KM: 0.04 mM for Gly-Ser-Gly-Ser-Gly-Ser-Gly-Ser-Gly-Ser (0.2 mM in terms of Ser); 0.18 mM for Smith-degraded chondroitin sulfate proteoglycan; 1.02 mM for HF-degraded chondroitin sulfate proteoglycan; 8.5 mM for Gln-Ser-Gly; 28 mM for Gly-Ser-Gly; 55 mM for Ser-Gly-Gly; 87 mM for Gly-Thr-Gly
Source tissue: cartilage (embryonic); ear
Names used: UDP-alpha-D-xyloase:proteoglycan core protein beta-D-xylosyltransferase

Baker, J.R.; Roden, L.; Stoolmiller, A.C. Biosynthesis of chondoitin sulphate proteoglycan. Xylosyl transfer to Smith-degraded cartilage proteolycan and other exogenous acceptors (1972), J. Biol. Chem., 247, 3838-3847.
Organisms: Gallus gallus
Substrates and products: UDP-D-xylose + Ser-Gly-Gly -> UDP + O-D-xylosyl-Ser-Gly-Gly; UDP-D-xylose + Smith-degraded chondroitin sulfate proteoglycan -> UDP + ?
KM: 0.064 mM for Smith-degraded chondroitin sulfate proteoglycan; 20 mM for Ser-Gly-Gly
Source tissue: cartilage (embryonic)
Names used: UDP-alpha-D-xyloase:proteoglycan core protein beta-D-xylosyltransferase

Wilson, I.B.H. Functional characterisation of Drosophila melanogaster peptide O-xylosyltransferase, the key enzyme for proteolycan chain initiation and member of the core 2/I N-acetylglucosaminyltransferase family (2002), J. BIol. Chem., 277, 21207-21212.
Organisms: Drosophila sp. (in: flies)
Protein: recombinant
Substrates and products: UDP-D-xylose + DDDSIEGSGGR -> UDP + ?
KM: 0.1 mM for UDP-D-xylose (cosubstrate: DDDSIEGSGGR); 0.5 mM for DDDSIEGSGGR

Götting, C.; Müller, S.; Schöttler, M.; Schön, S.; Prante, C.; Brinkmann, T.; Kuhn, J.; Kleesiek, K. Analysis of the DXD motifs in human xylosyltransferase I required for enzyme activity (2004), J. Biol. Chem., 279, 42566-42573.
Organisms: Homo sapiens
Protein: XYLT1 (Q86Y38)
Substrates and products: UDP-D-xylose + bikunin -> UDP + ?
Inhibitors (-): heparin; UDP
Ki: 0.00007 mM for heparin (pH 6.5, 37°C, mutant enzyme D745E); 0.00011 mM for heparin (pH 6.5, 37°C, mutant enzyme D747E); 0.00011 mM for heparin (pH 6.5, 37°C, mutant enzyme W746N); 0.00012 mM for heparin (pH 6.5, 37°C, mutant enzyme W746G); 0.00012 mM for heparin (pH 6.5, 37°C, wild-type enzyme); 0.00013 mM for heparin (pH 6.5, 37°C, mutant enzyme W746D); 0.00014 mM for heparin (pH 6.5, 37°C, mutant enzyme D316G); 0.00015 mM for heparin (pH 6.5, 37°C, mutant enzyme D314G); 0.00015 mM for heparin (pH 6.5, 37°C, mutant enzyme D747G); 0.0019 mM for UDP (pH 6.5, 37°C, mutant enzyme D745E); 0.0072 mM for UDP (pH 6.5, 37°C, mutant enzyme D314G); 0.0108 mM for UDP (pH 6.5, 37°C, wild-type enzyme); 0.0113 mM for UDP (pH 6.5, 37°C, mutant enzyme D316G); 0.0147 mM for UDP (pH 6.5, 37°C, mutant enzyme D747E); 0.0172 mM for UDP (pH 6.5, 37°C, mutant enzyme D747G); 0.0179 mM for UDP (pH 6.5, 37°C, mutant enzyme W746N); 0.0196 mM for UDP (pH 6.5, 37°C, mutant enzyme W746D); 0.0246 mM for UDP (pH 6.5, 37°C, mutant enzyme W746G)
KM: 0.0009 mM for bikunin (pH 6.5, 37°C, wild-type enzyme); 0.0009 mM for bikunin (pH 6.5, 37°C, mutant enzyme D316G); 0.0011 mM for bikunin (pH 6.5, 37°C, mutant enzyme D314G); 0.0011 mM for bikunin (pH 6.5, 37°C, mutant enzyme D745E); 0.0012 mM for bikunin (pH 6.5, 37°C, mutant enzyme W746D); 0.0012 mM for bikunin (pH 6.5, 37°C, mutant enzyme W746G); 0.0013 mM for bikunin (pH 6.5, 37°C, mutant enzyme W746N); 0.0044 mM for bikunin (pH 6.5, 37°C, mutant enzyme D747E); 0.0069 mM for bikunin (pH 6.5, 37°C, mutant enzyme D747G)
Variants: D314G (80% of the activity of wild-type enzyme,Km-value for bikunin is 1.2fold higher than wild-type value); D316G (as active as wild-type enzyme, Km-value for bikunin is identical to wild-type value); D745E (mutant retains full activity, Km-value for bikunin is 1.2fold higher than wild-type value); D745G (loss of activity); D747E (reduced substrate affinity, about 35% of the wild-type activity, Km-value for bikunin is 4.4fold higher than wild-type value); D747G (reduced substrate affinity, about 35% of the wild-type activity, Km-value for bikunin is 7.7fold higher than wild-type value); W746D (about 25% of wild-type activity, Km-value for bikunin is 1.3fold higher than wild-type value); W746G (about 25% of wild-type activity, Km-value for bikunin is 1.3fold higher than wild-type value); W746N (about 25% of wild-type activity, Km-value for bikunin is 1.4fold higher than wild-type value)
Names used: XT-I; xylosyltransferase I

Bourdon, M.A.; Krusius, T.; Campbell, S.; Schwartz, N.B.; Ruoslathi, E. Identification and synthesis of a recognition signal for the attachment of glycosaminoglycans to proteins (1987), Proc. Natl. Acad. Sci. USA, 84, 3194-3198.
Organisms: Rattus norvegicus
Substrates and products: UDP-D-xylose + decorin (PG40) peptide -> UDP + ?; UDP-D-xylose + HF-degraded chondroitin sulfate proteoglycan -> UDP + ?; UDP-D-xylose + rat L2 chondroitin sulfate -> UDP + ?; UDP-D-xylose + SAAYSGSGSG -> UDP + ?
KM: 0.0029 mM for HF-degraded chondroitin sulfate proteoglycan; 0.037 mM for decorin (PG40) peptide; 0.26 mM for rat L2 chondroitin sulfate; 1.39 mM for SAAYSGSGSG
Source tissue: chondrosarcoma cell

Mueller, S.; Disse, J.; Schoettler, M.; Schoen, S.; Prante, C.; Brinkmann, T.; Kuhn, J.; Kleesiek, K.; Goetting, C. Human xylosyltransferase I and N-terminal truncated forms: functional characterization of the core enzyme (2006), Biochem. J., 394, 163-171.
Organisms: Homo sapiens
Natural substrates and products: UDP-alpha-D-xylose + [protein]-L-serine -> UDP + [protein]-3-O-(beta-D-xylosyl)-L-serine (initiates the biosynthesis of the glycosaminoglycan linkage region)
Substrates and products: UDP-D-xylose + bikunin -> ?
KM: 0.0009 mM for bikunin (37°C, pH 6.5); 0.0009 mM for bikunin (37°C, pH 6.5, mutant enzyme DELTA1-184); 0.0011 mM for bikunin (37°C, pH 6.5, mutant enzyme K262A); 0.0011 mM for bikunin (37°C, pH 6.5, mutant enzyme R270A); 0.0012 mM for bikunin (37°C, pH 6.5, mutant enzyme S269A); 0.0013 mM for bikunin (37°C, pH 6.5, mutant enzyme E263A); 0.0013 mM for bikunin (37°C, pH 6.5, mutant enzyme K272A); 0.0013 mM for bikunin (37°C, pH 6.5, mutant enzyme S266A); 0.0014 mM for bikunin (37°C, pH 6.5, mutant enzyme DELTA1-213); 0.0014 mM for bikunin (37°C, pH 6.5, mutant enzyme DELTA1-260); 0.005 mM for bikunin (37°C, pH 6.5, mutant enzyme DELTA1-266); 0.0054 mM for bikunin (37°C, pH 6.5, mutant enzyme DELTA1-272)
Variants: C276A (mutation results in a nearly inactive enzyme); DELTA1-184 (KM-value for bikunin is identical to wild-type value, Vmax is 1.2fold higher than wild-type value); DELTA1-213 (KM-value for bikunin is 1.6fold higher than wild-type value, Vmax is 1.1fold higher than wild-type value); DELTA1-260 (KM-value for bikunin is 1.6fold higher than wild-type value, Vmax is identical to wild-type value); DELTA1-266 (KM-value for bikunin is 5.6fold higher than wild-type value, Vmax is 1.6fold lower than wild-type value); DELTA1-272 (KM-value for bikunin is 6fold higher than wild-type value, Vmax is 1.3fold lower than wild-type value); DELTA1-273 (more than 98% of activity); DELTA261-272 (inactive mutant enzyme); DELTA721-726 (inactive mutant enzyme); E263A (KM-value for bikunin is 1.4fold higher than wild-type value, Vmax is 2fold higher than wild-type value); K262A (KM-value for bikunin is 1.2fold higher than wild-type value, Vmax is 1.7fold higher than wild-type value); K272A (KM-value for bikunin is 1.4fold higher than wild-type value, Vmax is 1.7fold higher than wild-type value); truncation of 266, 272 and 273 amino acids in the N-terminal region results in a 70, 90 and above 98% loss in catalytic activity. Deletion of the single 12 amino acid motif G261KEAISALSRAK272 leads to a loss-of-function xylosyltransferase I mutant. Heparin binding is slightly altered in mutants lacking 289 or 568 amino acids, but deletion of the potential heparin-binding motif P721KKVFKI727 does not lead to a loss of heparin binding capacity; R270A (KM-value for bikunin is 1.2fold higher than wild-type value, Vmax is 1.4fold higher than wild-type value); S266A (KM-value for bikunin is 1.4fold higher than wild-type value, Vmax is 1.3fold higher than wild-type value); S269A (KM-value for bikunin is 1.3fold higher than wild-type value, Vmax is 1.1fold higher than wild-type value)
Cloning: soluble mutant enzymes of human XT-I with deletions at the N-terminal domain are expressed in insect cells
Application: diagnostics (the enzyme is a diagnostic marker of an enhanced proteoglycan biosynthesis)
Names used: xylosyltransferase I

Goetting, C.; Kuhn, J.; Kleesiek, K. Human xylosyltransferases in health and disease (2007), Cell. Mol. Life Sci., 64, 1498-1517.
Organisms: Homo sapiens
Protein: XYLT1 (Q86Y38), XYLT2 (Q9H1B5)
Natural substrates and products: UDP-D-xylose + proteoglycan core protein -> UDP + proteoglycan core protein with xyloserine (the xylosyltransferases I and II catalyze the transfer of xylose from UDP-xylose to selected serine residues in the proteoglycan core protein, which is the initial and rate limiting step in glycosaminoglycan biosynthesis); UDP-D-xylose + proteoglycan core protein -> UDP + proteoglycan core protein with xylosylserine (the xylosyltransferases I and II catalyze the transfer of xylose from UDP-xylose to selected serine residues in the proteoglycan core protein, which is the initial and rate limiting step in glycosaminoglycan biosynthesis)
Substrates and products: UDP-D-xylose + biglycan -> UDP + D-xylosyl-biglycan; UDP-D-xylose + biglycan -> UDP + xylosyl-biglycan; UDP-D-xylose + bikunin -> UDP + D-xylosyl-bikunin; UDP-D-xylose + biotin-NHQEEEGSGGGQKK(5-fluorescein)-CONH2 -> UDP + biotin-NHQEEEG-(D-xylosyl)SGGGQKK(5-fluorescein)-CONH2; UDP-D-xylose + biotin-NHQEEEGSGGGQKK(5-fluorescein)-CONH2 -> UDP + biotin-NHQEEEG-(D-xylosyl)SGGGQKK(5-fluorescein)-CONH2 (biotin-NHQEEEGSGGGQKK(5-fluorescein)-CONH2is the best acceptor for isozyme XT-II); UDP-D-xylose + fibroblast growth factor 2 peptide -> ?; UDP-D-xylose + silk fibroin -> UDP + silk fibroin with xylosylserine
Metals and ions: Ca2+ (activates); Mg2+; Mn2+
Inhibitors (-): Cu2+ (enzyme activity is abolished by Cu2+); Ni2+ (enzyme activity is abolished by Ni2+); Zn2+ (enzyme activity is abolished by Zn2+)
Localisation: Golgi apparatus
Source tissue: HeLa cell (expresson of xylosyltransferase 2, no expression of xylosyltransferase 1); HeLa cell (XT-II is exclusively expressed in liver tissues, in the HeLa cervical carcinoma cell line, and in K-562 erythroleukemia cells); JAR cell; K-562 cell (expresson of xylosyltransferase 2, no expression of xylosyltransferase 1); liver (expresson of xylosyltransferase 2, no expression of xylosyltransferase 1); liver (XT-II is exclusively expressed in liver tissues, in the HeLa cervical carcinoma cell line, and in K-562 erythroleukemia cells); mesenchymal stem cell (mesenchymal stem cell. Xylosyltransferase 1 is the predominant xylosyltransferase in the early phase of chondrogenic stem cell differentiation and xylosyltransferase 2 is upregulated 7 days after induction); mesenchyme (mesenchymal stem cell); mesenchyme (mesenchymal stem cell. Xylosyltransferase 1 is the predominant xylosyltransferase in the early phase of chondrogenic stem cell differentiation and xylosyltransferase 2 is upregulated 7 days after induction); serum
Subunits: x * 97000, calculated from sequence
Molecular weight: 97000 Da (x * 97000, calculated from sequence); 120000 Da; 120000 Da (SDS-PAGE)
Cloning: expressed in CHO cells, high five insect cells, HEK293 cells, and SaOS-2 cells, and in Pichia pastoris
Application: medicine (serum xylosyltransferase activity is a biochemical marker for the assessment of disease activity in systemic sclerosis and for the diagnosis of fibrotic remodeling processes. Sequence variations in the XT-I and XT-II coding genes are identified as risk factors for diabetic nephropathy, osteoarthritis or pseudoxanthoma elasticum. Important role of the xylosyltransferases as disease modifiers in pathologies which are characterized by an altered proteoglycan metabolism); medicine (serum xylosyltransferase activity is a biochemical marker for the assessment of disease activity in systemic sclerosis and for the diagnosis of fibrotic remodeling processes, sequence variations in the XT-I coding gene are identified as risk factors for diabetic nephropathy, osteoarthritis or pseudoxanthoma elasticum); medicine (serum xylosyltransferase activity is a biochemical marker for the assessment of disease activity in systemic sclerosis and for the diagnosis of fibrotic remodeling processes, sequence variations in the XT-II coding gene are identified as risk factors for diabetic nephropathy, osteoarthritis or pseudoxanthoma elasticum)
Names used: peptide O-xylosyltransferase 1; UDP-D-xylose:proteoglycan core protein b-d-xylosyltransferase; XT-I; XT-I (isozyme); XT-II; XT-II (isozyme); xylosyltransferase 1; xylosyltransferase 2; xylosyltransferase I; xylosyltransferase I (isozyme); xylosyltransferase II; xylosyltransferases II (isozyme); XylT-I; XylT-II; XYLT1

Kuhn, J.; Prante, C.; Schoen, S.; Goetting, C.; Kleesiek, K. Measurement of fibrosis marker xylosyltransferase I activity by HPLC electrospray ionization tandem mass spectrometry (2006), Clin. Chem., 52, 2243-2249.
Organisms: Homo sapiens
Protein: XYLT1 (Q86Y38)
Substrates and products: UDP-D-xylose + biotin-NHQEEEGSGGGQKK(5-fluorescein)-CONH2 -> UDP + biotin-NHQEEEG-(D-xylosyl)SGGGQKK(5-fluorescein)-CONH2
Source tissue: blood serum (increased activity of xylosyltransferase I in the blood serum of patients with connective tissue diseases)
Application: analysis (measurement of fibrosis marker xylosyltransferase I activity by HPLC electrospray ionization tandem mass spectrometry. The simple and robust LC-MS/MS assay permits the rapid and accurate determination of XT-I activity in human serum); medicine (xylosyltransferase I is a fibrosis marker)

Brunner, A.; Kolarich, D.; Voglmeir, J.; Paschinger, K.; Wilson, I.B. Comparative characterisation of recombinant invertebrate and vertebrate peptide O-xylosyltransferases (2006), Glycoconj. J., 23, 543-554.
Organisms: Caenorhabditis elegans, Drosophila melanogaster, Homo sapiens
Protein: sqv-6 (Q965Q8) [Caenorhabditis elegans]; XYLT1 (Q86Y38) [Homo sapiens]
Natural substrates and products: synthesis of chondrioitin and heparan sulphates is initiated by UDP-alpha-D-xylose:proteoglycan core protein beta-D-xylosyltransferase [Drosophila melanogaster, Homo sapiens, Caenorhabditis elegans]
Substrates and products: UDP-D-xylose + DDDSIEGSGSGGR -> UDP + DDD-(D-xylosyl)SIEGSGSGGR [Drosophila melanogaster, Homo sapiens, Caenorhabditis elegans]; UDP-D-xylose + DSISGDDLGSGDLGSGDFQR -> ? (the enzyme modifies the peptide with up to two xylose residues) [Drosophila melanogaster, Homo sapiens]; UDP-D-xylose + QEEEGSGGGGQR -> UDP + QEEEG(-D-xylosyl)SGGGGQR [Caenorhabditis elegans]; UDP-D-xylose + QEEEGSGGGGQR -> UDP + QEEEG(D-xylosyl)SGGGGQR [Drosophila melanogaster]; UDP-D-xylose + QEEEGSGGGGQR -> UDP + QEEEG-(D-xylosyl)-S-GGGGQR [Homo sapiens]; UDP-D-xylose + SIEGSGGR -> UDP + (D-xylosyl)SIEGSGGR [Caenorhabditis elegans]; UDP-D-xylose + SIEGSGGR -> UDP + D-xylosyl-SIEGSGGR [Homo sapiens]; UDP-D-xylose + SIEGSGGR -> UDP + SIEG(D-xylosyl)SGGR [Drosophila melanogaster]
Cloning: expression in Pichia pastoris [Drosophila melanogaster, Homo sapiens, Caenorhabditis elegans]
Names used: peptide O-xylosyltransferase [Caenorhabditis elegans]; squashed vulva protein 6 [Caenorhabditis elegans]; SQV-6 [Caenorhabditis elegans]; UDP-alpha-D-xylose:proteoglycan core protein beta-D-xylosyltransferase [Drosophila melanogaster, Homo sapiens, Caenorhabditis elegans]; xylosyltransferase I [Homo sapiens]; xylosyltransferase sqv-6 [Caenorhabditis elegans]

Schoen, S.; Prante, C.; Bahr, C.; Kuhn, J.; Kleesiek, K.; Goetting, C. Cloning and recombinant expression of active full-length xylosyltransferase I (XT-I) and characterization of subcellular localization of XT-I and XT-II (2006), J. Biol. Chem., 281, 14224-14231.
Organisms: Homo sapiens
Protein: XYLT1 (Q86Y38), XYLT2 (Q9H1B5)
Localisation: Golgi apparatus (for its complete Golgi retention, XT-I requires the N-terminal 214 amino acids); Golgi apparatus (for its complete Golgi retention, XT-II requires the N-terminal 45 amino acids)
Cloning: expression of various GFP-tagged XT-II mutants with C-terminal truncations and deletions in HEK-293 and SaOS-2 cells; expression of XT-I-GFP and various GFP-tagged XT-I mutants with C-terminal truncations and deletions in HEK-293 and SaOS-2 cells
Names used: XT-I; XT-II; xylosyltransferase I; xylosyltransferase II

Poenighaus, C.; Ambrosius, M.; Casanova, J.C.; Prante, C.; Kuhn, J.; Esko, J.D.; Kleesiek, K.; Goetting, C. Human xylosyltransferase II is involved in the biosynthesis of the uniform tetrasaccharide linkage region in chondroitin sulfate and heparan sulfate proteoglycans (2007), J. Biol. Chem., 282, 5201-5206.
Organisms: Homo sapiens
Protein: XYLT2 (Q9H1B5)
Natural substrates and products: xylosyltransferase II is involved in the biosynthesis of the uniform tetrasaccharide linkage region in chondroitin sulfate and heparan sulfate proteoglycans; XT-II initiates the biosynthesis of both heparan sulfate and chondroitin sulfate
Substrates and products: UDP-D-xylose + bikunin -> UDP + D-xylosyl-bikunin; UDP-D-xylose + bikunin -> ?; UDP-D-xylose + biotin-NH-QEEEGSGGGQKK(5-fluorescein)-CONH2 -> UDP + biotin-NH-QEEEGS(D-xylosyl)GGGQKK(5-fluorescein)-CONH2 (best substrate known so far for XT-IImediated xylosylation); UDP-D-xylose + biotin-NHQEEEGSGGGQKK(5-fluorescein)-CONH2 -> UDP + biotin-NHQEEEG-(D-xylosyl)SGGGQKK(5-fluorescein)-CONH2 (biotin-NHQEEEGSGGGQKK(5-fluorescein)-CONH2is the best acceptor for isozyme XT-II); UDP-D-xylose + fibroblast growth factor 2 -> ?; UDP-D-xylose + silk fibroin -> UDP + silk fibroin with xylosylserine (silk fibroin is a low affinity acceptor for XT-II); UDP-D-xylose + silk fibroin -> ?
KM: 0.0052 mM for biotin-NH-QEEEGSGGGQKK(5-fluorescein)-CONH2; 0.0052 mM for biotin-NHQEEEGSGGGQKK(5-fluorescein)-CONH2 (recombinant enzyme); 0.022 mM for bikunin; 0.022 mM for bikunin (recombinant enzyme); 0.062 mM for fibroblast growth factor 2 (recombinant enzyme); 0.677 mM for silk fibroin; 0.677 mM for silk fibroin (recombinant enzyme)
Localisation: extracellular (secreted into the culture supernatant)
Source tissue: culture supernatant; kidney (XT-I and XT-II are highly expressed in kidney); liver (XT-II is highly expressed in liver, no XT-I mRNA is detectable in liver); lung (XT-II is highly expressed in lung); testis (XT-I is highly expressed in testes)
Cloning: expressed in xylosyltransferase-deficient pgsA-745 CHO cells; expression in Pichia pastoris. Transfection of the xylosyltransferase-deficient Chinese hamster ovary mutant pgsA-745 with XT-II coding cDNA completely restores glycosaminoglycan biosynthesis
Names used: UDP-D-xylose:proteoglycan core protein beta-D-xylosyltransferase; XT-II; xylosyltransferase II

Voglmeir, J.; Voglauer, R.; Wilson, I.B. XT-II, the second isoform of human peptide-O-xylosyltransferase, displays enzymatic activity (2007), J. Biol. Chem., 282, 5984-5990.
Organisms: Homo sapiens
Protein: XYLT1 (Q86Y38), XYLT2 (Q9H1B5)
Natural substrates and products: first enzyme required for the generation of chondroitin and heparan sulfate glycosaminoglycan chains of proteoglycans
Substrates and products: UDP-D-xylose + bikunin -> UDP + D-xylosyl-bikunin; UDP-D-xylose + DDDSIEGSGGR -> UDP + DDDSIEG(D-xylosyl)SGGR; UDP-D-xylose + DDDSIEGSGGR -> UDP + DDDSIEG(D-xylosyl)SGGR (syndecan peptide substrate); UDP-D-xylose + DSISGDDLGSGDLGSGDFQR -> ?; UDP-D-xylose + DSISGDDLGSGDLGSGDFQR -> UDP + ?; UDP-D-xylose + QEEEGSGGGGQR -> UDP + QEEEG(D-xylosyl)SGGGGQR
Metals and ions: active in the absence of any added cation
KM: 0.25 mM for UDP-D-xylose (about)
pH optimum: 7.5-8
pH range: 6.5-9 (pH 6.5: about 60% of maximal activity, pH 9.0: about 60% of maximal activity); 6.5-8.5 (pH 6.5: about 70% of maximal activity, pH 8.5: about 60% of maximal activity)
Temperature optimum: 37 °C
Temperature range: 15-37 °C (15°C: about 40% of maximal activity, 37°C: maximal activity); 16-37 °C
Cloning: expressed in the xylosyltransferase-deficient pgsA-745 (S745) CHO cell line and in Pichia pastoris; expression in Pichia pastoris. Soluble form of human XT-II is expressed in the xylosyltransferase-deficient pgsA-745 (S745) Chinese hamster ovary cell line
Names used: peptide O-xylosyltransferase; peptide-O-xylosyltransferase; XT-I; XT-I (isozyme); XT-II; XT-II (isozyme)

Goetting, C.; Hendig, D.; Adam, A.; Schoen, S.; Schulz, V.; Szliska, C.; Kuhn, J.; Kleesiek, K. Elevated xylosyltransferase I activities in Pseudoxanthoma elasticum (PXE) patients as a marker of stimulated proteoglycan biosynthesis (2005), J. Mol. Med., 83, 984-992.
Organisms: Homo sapiens
Protein: XYLT1 (Q86Y38)
Source tissue: blood serum (elevated xylosyltransferase I activities in Pseudoxanthoma elasticum patients)
Application: medicine (serum xylosyltransferase I, the novel fibrosis marker, may be useful for the assessment of extracellular matrix alterations and disease activity in Pseudoxanthoma elasticum)
Names used: xylosyltransferase I

Casanova, J.C.; Kuhn, J.; Kleesiek, K.; Goetting, C. Heterologous expression and biochemical characterization of soluble human xylosyltransferase II (2008), Biochem. Biophys. Res. Commun., 365, 678-684.
Organisms: Homo sapiens
Protein: XYLT2 (Q9H1B5)
Substrates and products: TENEGSGLTNIK, SENEGSGMAEQK, orcokinin (NFDEIDRSGFGFN), melittin (GIGAVLKVLTTGLPALISWIKRKRQQ), fibrinopeptide A (ADSGEGDFLAEGGGVR), IgE C4 domain (KTKGSGFFVF), C-type natriuretic peptide (GLSKGCFGLKLDRIGSMSGLGC), and calcitonin (VLGKLSQELHKLQTYPRTNTGSGTP) are no substrates for XT-II; UDP-D-xylose + bikunin -> UDP + D-xylosyl-bikunin; UDP-D-xylose + biotin-NH-QEEEGSGGGQKK(5-fluorescein)-CONH2 -> UDP + biotin-NH-QEEEG-(D-xylosyl)SGGGQKK(5-fluorescein)-CONH2 (the bikunin-homologous peptide Bio-QEEEGSGGGQKK-F is best acceptor substrate for XT-II, 100% activity with UDP-D-xylose); UDP-D-xylose + fibroblast growth factor 2 fragment 1-24 -> ?; UDP-D-xylose + silk fibroin -> UDP + silk fibroin with xylosylserine
Metals and ions: Mg2+ (necessity for Mg2+ or Mn2+ ions for enzymatic activity); Mn2+ (necessity for Mg2+ or Mn2+ ions for enzymatic activity)
Activators (+): EDTA (84% activation at 25 mM); histone protein (activity gains 1.5fold when histone protein is added at a concentration of 0.1 mg/ml); protamine (adding protamine to a final concentration of 0.1 mg/ml stimulates XT-II activity at least 2fold); Sodium citrate (72% activation at 25 mM)
Inhibitors (-): beta-mercaptoethanol (XT-II activity is completely abolished at a concentration 1% (v/v) beta-mercaptoethanol); CDP (23% residual activity at 10 mg/ml); CMP (45% residual activity at 10 mg/ml); Co2+ (Co2+ reduces activity by more than 60% at 5 mM); CTP (8% residual activity at 10 mg/ml); Cu2+ (complete inhibition at 5 mM); dithiothreitol (XT-II activity is completely abolished at a concentration of 1 mM dithiothreitol); lysozyme does not change the activity of XT-II at any concentration; Ni2+ (complete inhibition at 5 mM); protamine (adding protamine to a final concentration of 10 mg/ml decreases XT-II activity 4fold); UDP (5% residual activity at 10 mg/ml); UMP (25% residual activity at 10 mg/ml); UTP (4% residual activity at 10 mg/ml); Zn2+ (complete inhibition at 5 mM)
KM: 0.0019 mM for Bio-QEEEGSGGGQKK-F; 0.0108 mM for bikunin; 0.0191 mM for fibroblast growth factor 2 fragment 1-24
Molecular weight: 110000 Da (gel filtration)
Temperature optimum: 30 °C
Temperature range: 4-45 °C
Thermal stability: 37 °C (reaching a temperature of 37°C, XT-II has 66% of the activity compared with 30°C)
Storage: -80°C, -20°C or 4°C, 3-4 weeks, no loss of activity; 25°C, 2 weeks, no loss of activity
Cloning: expressed in Pichia pastoris strain X-33
Names used: XT-II; xylosyltransferase II (isoform of xylosyltransferase I)

Prante, C.; Milting, H.; Kassner, A.; Farr, M.; Ambrosius, M.; Schoen, S.; Seidler, D.G.; Banayosy, A.E.; Koerfer, R.; Kuhn, J.; Kleesiek, K.; Goetting, C. Transforming growth factor beta1-regulated xylosyltransferase I activity in human cardiac fibroblasts and its impact for myocardial remodeling (2007), J. Biol. Chem., 282, 26441-26449.
Organisms: Homo sapiens
Protein: XYLT1 (Q86Y38), XYLT2 (Q9H1B5)
Substrates and products: UDP-D-xylose + bikunin -> UDP + D-xylosyl-bikunin
Activators (+): 0.5-10 ng/ml transforming growth factor beta1 does not induce expression of isozyme XT-II; transforming growth factor beta1 (0.5-10 ng/ml transforming growth factor beta1 induce expression of isozyme XT-I)
Source tissue: fibroblast (cardiac fibroblast); heart ventricle (fibroblast)
Names used: XT-I; XT-II; xylosyltransferase I (isozyme); xylosyltransferase II (isozyme)

Casanova, J.C.; Roch, C.; Kuhn, J.; Kleesiek, K.; Goetting, C. First in-gel detection and purification of human xylosyltransferase II (2009), Biochem. Biophys. Res. Commun., 379, 243-248.
Organisms: Homo sapiens
Substrates and products: UDP-D-xylose + biotin-NH-QEEEGSGGGQKK(5-fluorescein)-CONH2 -> UDP + biotin-NH-QEEEG-(D-xylosyl)SGGGQKK(5-fluorescein)-CONH2 (catalytic efficiency of XylT-I is more than 2.4fold higher than for XylT-II)
KM: 0.0025 mM for biotin-NH-QEEEGSGGGQKK(5-fluorescein)-CONH2 (XylT-I); 0.0061 mM for biotin-NH-QEEEGSGGGQKK(5-fluorescein)-CONH2 (XylT-II)
kcat: 0.0363 s-1 for biotin-NH-QEEEGSGGGQKK(5-fluorescein)-CONH2 (XylT-I or XylT-II)
kcat/KM: 5.95 mM-1 s-1 for biotin-NH-QEEEGSGGGQKK(5-fluorescein)-CONH2 (XylT-II); 14.52 mM-1 s-1 for biotin-NH-QEEEGSGGGQKK(5-fluorescein)-CONH2 (XylT-II)
Specific activity: 0.0000003 µmol/min/mg (XylT-II, concentrated culture supernatant); 0.002333 µmol/min/mg (7087fold purified XylT-II)
Molecular weight: 95800 Da (XylT-II, gel filtration)
Cloning: XylT-II cloned into the multiple cloning site of the pPICZ alphaA expression vector, in frame with the alpha-factor signal sequence and with a C-terminal located myc-epitope and hexa-histidine tag, expressed in Pichia pastoris strain X-33
Purification: XylT-II purified by fractionated ammonium sulfate precipitation, heparin affinity and ion exchange chromatography, 7087fold with a final yield of 2.6%
Names used: xylosyltransferase I; xylosyltransferase II; XylT-I; XylT-II

Casanova, J.C.; Ambrosius, M.; Kuhn, J.; Kleesiek, K.; Goetting, C. Analysis of xylosyltransferase II binding to the anticoagulant heparin (2009), Biochem. Biophys. Res. Commun., 383, 4-10.
Organisms: Homo sapiens
Function: physiological function (XylT-II fragments bind with low affinity to heparin. Prolonging of XylT-II fragments does not account for a cooperative effect of multiple heparin-binding motifs and in turn for a stronger heparin-binding. Two high polarity surface regions in the stem region with the sequence [-K-G-R-Q-R-K-P-R-P-] and [-G-R-R-H-G-R-W-], both representing Cardin-Weintraub motifs)
Cloning: into pGEX-6P-1, ligated into the multiple cloning site of the BamHI-digested and shrimp alkaline phosphatase-dephosphorylated pMAL-c4E expression vector, in frame with the N-terminal located maltose binding protein, expressed in Escherichia coli strain BL21(DE3) under the control of the IPTG inducible tac promoter. MBP/XylT-II fusion protein expressed in ER2507 that contains prolonged XylT-II fragments (MBP/XylT-IIF1-3 and MBP/XylT-IIF4-6)
Purification: full-length XylT-II purified to homogeneity as inclusion bodies, by maltose binding protein affinity chromatography and heparin affinity chromatography
Names used: xylosyltransferase II; XylT-II

Roch, C.; Kuhn, J.; Kleesiek, K.; Goetting, C. Differences in gene expression of human xylosyltransferases and determination of acceptor specificities for various proteoglycans (2010), Biochem. Biophys. Res. Commun., 391, 685-691.
Organisms: Homo sapiens
Substrates and products: UDP-D-xylose + aggrecan -> UDP + ?; UDP-D-xylose + bamcan -> UDP + ?; UDP-D-xylose + betaglycan-1 -> UDP + ?; UDP-D-xylose + bFGF-peptide -> UDP + ?; UDP-D-xylose + biglycan -> UDP + D-xylosyl-biglycan; UDP-D-xylose + bikunin -> UDP + ?; UDP-D-xylose + CD44 -> UDP + ?; UDP-D-xylose + collagen alpha2(IX) -> UDP + ?; UDP-D-xylose + glypican-1 -> UDP + ?; UDP-D-xylose + L-APLP2 -> UDP + ?; UDP-D-xylose + L-APP -> UDP + ?; UDP-D-xylose + neuroglycan C -> UDP + ?; UDP-D-xylose + perlecan-1 -> UDP + ?; UDP-D-xylose + perlecan-2 -> UDP + ?; UDP-D-xylose + perlecan-3 -> UDP + ?; UDP-D-xylose + phosphacan -> UDP + ?; UDP-D-xylose + serglycin -> UDP + ?; UDP-D-xylose + syndecan -> UDP + ?; UDP-D-xylose + syndecan-1 -> UDP + ?; UDP-D-xylose + syndecan-4 -> UDP + ?; UDP-D-xylose + testican-2 -> UDP + ?; UDP-D-xylose + thrombomodulin -> UDP + ?; UDP-D-xylose + versican-beta -> UDP + ?
KM: 0.0023 mM for serglycin (isoenzyme XT-II); 0.0029 mM for Thrombomodulin (isoenzyme XT-II); 0.0032 mM for neuroglycan C (isoenzyme XT-II); 0.0034 mM for collagen alpha2(IX) (isoenzyme XT-I); 0.0035 mM for syndecan-4 (isoenzyme XT-I); 0.0064 mM for bikunin (isoenzyme XT-II with mutant bikunin (sequence QEE-GSGRGQLV)); 0.0074 mM for syndecan-1 (isoenzyme XT-II); 0.0077 mM for bikunin (isoenzyme XT-II with mutant bikunin (sequence QEEEGSGHNMLV)); 0.0082 mM for testican-2 (isoenzyme XT-II); 0.0085 mM for bikunin (isoenzyme XT-II with mutant bikunin (sequence QEEESSGGGQLV)); 0.0093 mM for bFGF-peptide (isoenzyme XT-II); 0.0093 mM for bikunin (isoenzyme XT-II with mutant bikunin (sequence QEEEGSGSLALV)); 0.0094 mM for perlecan-3 (isoenzyme XT-II); 0.0097 mM for biglycan (isoenzyme XT-I); 0.0099 mM for bikunin (isoenzyme XT-I with mutant bikunin (sequence QEEERSGGGQLV)); 0.0102 mM for perlecan-2 (isoenzyme XT-II); 0.0103 mM for testican-2 (isoenzyme XT-I); 0.0103 mM for bikunin (isoenzyme XT-I with mutant bikunin (sequence QEEESSGGGQLV)); 0.0104 mM for L-APLP2 (isoenzyme XT-II); 0.0109 mM for glypican-1 (isoenzyme XT-II); 0.0111 mM for serglycin (isoenzyme XT-I); 0.0122 mM for syndecan (isoenzyme XT-II); 0.0123 mM for bikunin (isoenzyme XT-I with mutant bikunin (sequence QEE-GSGGGQLV)); 0.0125 mM for bikunin (isoenzyme XT-I with mutant bikunin (sequence QEEEGSGHNMLV)); 0.0127 mM for versican-beta (isoenzyme XT-II); 0.0131 mM for L-APP (XT-I); 0.0133 mM for perlecan-1 (isoenzyme XT-I); 0.0133 mM for bikunin (isoenzyme XT-I with mutant bikunin (sequence QEEEGSSCGQLV)); 0.0134 mM for L-APLP2 (isoenzyme XT-I); 0.0137 mM for bFGF-peptide (isoenzyme XT-I); 0.0137 mM for bikunin (isoenzyme XT-II with mutant bikunin (sequence QEEEGSGRRALV)); 0.0141 mM for syndecan-4 (isoenzyme XT-II); 0.0145 mM for perlecan-2 (isoenzyme XT-I); 0.0146 mM for CD44 (isoenzyme XT-I); 0.0146 mM for versican-beta (isoenzyme XT-I); 0.015 mM for bikunin (isoenzyme XT-II with mutant bikunin (sequence QEEEGSGGRSVLV)); 0.0151 mM for bikunin (isoenzyme XT-I with mutant bikunin (sequence QEEEGSGCGQLV)); 0.0153 mM for bikunin (isoenzyme XT-I with mutant bikunin (sequence QEEEGSSGGQLV)); 0.0166 mM for phosphacan (isoenzyme XT-I); 0.0171 mM for glypican-1 (isoenzyme XT-I); 0.0178 mM for syndecan (isoenzyme XT-I); 0.0179 mM for bamcan (isoenzyme XT-II); 0.0182 mM for Thrombomodulin (isoenzyme XT-I); 0.0187 mM for perlecan-3 (isoenzyme XT-I); 0.0188 mM for Aggrecan (isoenzyme XT-I); 0.0198 mM for syndecan-1 (isoenzyme XT-I); 0.0199 mM for bikunin (isoenzyme XT-I with mutant bikunin (sequence QEEEGSGSLALV)); 0.02 mM for bikunin (isoenzyme XT-I with mutant bikunin (sequence QKEEGSGGGQLV)); 0.0205 mM for bikunin (isoenzyme XT-I with mutant bikunin (sequence QEE-GSGRGQLV)); 0.0208 mM for betaglycan-1 (isoenzyme XT-I); 0.0215 mM for bikunin (isoenzyme XT-II with mutant bikunin (sequence QEEEGSGCYKLV)); 0.0222 mM for bamcan (isoenzyme XT-I); 0.0227 mM for bikunin (isoenzyme XT-II with mutant bikunin (sequence QEEEGSGCGQLV)); 0.0236 mM for neuroglycan C (isoenzyme XT-I); 0.0242 mM for bikunin (isoenzyme XT-II with mutant bikunin (sequence QEEEGSGRHLLV)); 0.0243 mM for bikunin (isoenzyme XT-I with mutant bikunin (sequence QEEESSGRGQLV)); 0.0251 mM for bikunin (isoenzyme XT-I with mutant bikunin (sequence QEEEGSGGRSVLV)); 0.0274 mM for bikunin (isoenzyme XT-I with wild-type bikunin (sequence QEEEGSGGGQLV)); 0.0288 mM for bikunin (isoenzyme XT-I with mutant bikunin (sequence QEEEGSTSLV)); 0.0301 mM for bikunin (isoenzyme XT-I with mutant bikunin (sequence QEEEGSGCYKLV)); 0.0318 mM for bikunin (isoenzyme XT-I with mutant bikunin (sequence QLTTGSGGGQLV)); 0.0356 mM for bikunin (isoenzyme XT-II with mutant bikunin (sequence QKEEGSGGGQLV)); 0.0462 mM for bikunin (isoenzyme XT-II with wild-type bikunin (sequence QEEEGSGGGQLV)); 0.0463 mM for bikunin (isoenzyme XT-II); 0.0508 mM for bikunin (isoenzyme XT-II with mutant bikunin (sequence QEEEGSGCRVLV)); 0.0543 mM for bikunin (isoenzyme XT-I with mutant bikunin (sequence QEEEGSGCRVLV))
KM: 0.0572 mM for bikunin (isoenzyme XT-I with mutant bikunin (sequence QEEEGSGRHLLV)); 0.0586 mM for bikunin (isoenzyme XT-I with mutant bikunin (sequence QEEEGSGRRALV)); 0.0656 mM for bikunin (isoenzyme XT-I with mutant bikunin (sequence QPQIGSGGGQLV))
Source tissue: A-431 cell (XT-I mRNA is not expressed but XT-II mRNA); A-549 cell (XT-II mRNA expression is higher than for XT-I. Very low XT-I mRNA expression); BM-1604 cell (XT-I mRNA is not expressed but XT-II mRNA); BT-474 cell (highest XT-II expression levels, low XT-I mRNA expression); CAPAN-1 cell (XT-II mRNA expression is higher than for XT-I); CAPAN-2 cell (XT-I mRNA is not expressed but XT-II mRNA); Chang cell (XT-II mRNA expression is higher than for XT-I. Very low XT-I mRNA expression); EAhy 926 cell (XT-II mRNA expression is higher than for XT-I. Very low XT-I mRNA expression); ECV-304 cell (XT-II mRNA expression is higher than for XT-I. Very low XT-I mRNA expression); EFO-27 cell (XT-II mRNA expression is higher than for XT-I. Low XT-I mRNA expression); HEK-293 cell (XT-II mRNA expression is higher than for XT-I. Very low XT-I mRNA expression); HeLa cell (XT-I mRNA is not expressed but XT-II mRNA); Hep-G2 cell (XT-II mRNA expression is higher than for XT-I. Very low XT-I mRNA expression); HT-1080 cell (XT-I mRNA is not expressed but XT-II mRNA); JAR cell (XT-I mRNA expression is higher than for XT-II); K-562 cell (XT-I mRNA is not expressed but XT-II mRNA); LNCaP cell (XT-I mRNA is not expressed but XT-II mRNA); MCF-7 cell (XT-II mRNA expression is higher than for XT-I); equal expression levels of XT-I and XT-II in 1301 cells, WERI-RB-1 cells and HS-27 cells. In 3051/80 cells, SW-982 cells, MHH-ES-1 cells, hTERT-BJ1 cells and EFO-21 cells, XT-II mRNA expression is higher than for XT-I. In 23132/87 cells, XT-I mRNA expression is higher than for XT-II. In NCI-H510A cells, highest XT-I expression levels, XT-I mRNA expression is higher than for XT-II; RPMI-2650 cell (XT-II mRNA expression is higher than for XT-I. Very low XT-I mRNA expression); SAOS-2 cell (equal expression levels of XT-I and XT-II); SW-1353 cell (equal expression levels of XT-I and XT-II); THP-1 cell (XT-I mRNA expression is higher than for XT-II); Y-79 cell (equal expression levels of XT-I and XT-II)
Cloning: expressed as glutathione-S-transferase fusion proteins containing putative or known GAG attachment sites of in vivo proteoglycans. Cloned into the XhoI and EcoRI digested pGEX-6P-1 vector and ligated by T4 DNA ligase. Expressed in Escherichia coli BL21 DE3 cells
Purification: by affinity chromatography
Names used: XT-I; XT-II; xylosyltransferase I; xylosyltransferase II